Candidate Homo sapiens genes, from OCR of the figure and alias matching: RORA, NRIP2, RORB, CCND1, AXIN2, TCF4
Candidate Mus musculus genes, from OCR of the figure and alias matching: Rora, Nrip2, Rorb, Ccnd1, Axin2, Tcf4

Caption: Illustration of interaction between NRIP2, RORβ, and HBP1
Paper: Up-regulated NRIP2 in colorectal cancer initiating cells modulates the Wnt pathway by targeting RORβ. Zhenzhen Wen, et al. Mol Cancer. 2017;16:20. PMC5282884, F7
Pathway figure: Illustration of interaction between NRIP2, RORB, and HBP1
